Organism: Homo sapiens
Source: TRRUST v2
Content: regulatory links found by sentence-based text mining and checked by hand

Activated targets (1):
- PF4 (platelet factor 4): PMID 12609849, 12732210

Targets, direction not stated (3):
- AR (androgen receptor): PMID 25158280
- ITGA9 (integrin subunit alpha 9): PMID 23139255
- SOX3 (SRY-box transcription factor 3): PMID 19799567

Transcription factor: MEIS1 (Meis homeobox 1)
